Glycerol metabolic pathway in the engineered PM1 strain
Metabolic Engineering of a Glycerol-Oxidative Pathway in Lactobacillus panis PM1 for Utilization of Bioethanol Thin Stillage: Potential To Produce Platform Chemicals from Glycerol. Tae Sun Kang, et al. Appl Environ Microbiol. 2014 Dec;80(24):7631-7639. PMC4249216, F1

Schematic diagram of the glycerol metabolic pathway in the engineered PM1 strain. Dashed lines represent metabolically engineered pathways. Abbreviations: ADH, alcohol dehydrogenase; AK, acetate kinase; ALDH, acetaldehyde dehydrogenase; DhaB, glycerol dehydratase; DhaT, 1,3-propanediol dehydrogenase; ENO, enolase; GAPDH, glyceraldehyde 3-phosphate dehydrogenase; GlpD, glycerol 3-phosphate dehydrogenase; GlpF, glycerol facilitator; GlpK, glycerol kinase; LDH, lactate dehydrogenase; PDH, pyruvate dehydrogenase; PGK, phosphoglycerate kinase; PGM, phosphoglyceromutase; PK, pyruvate kinase; PTA, phosphotransacetylase; TPI, triosephosphate isomerase; YqhD, NADPH-dependent aldehyde reductase.
